RHEA:82887: indoxyl + 3'-phosphoadenylyl sulfate = indoxyl sulfate + adenosine 3',5'-bisphosphate + H(+)

Left side:
- indoxyl: CHEBI:17840; formula C8H7NO, charge 0; SMILES Oc1c[nH]c2ccccc12
- 3'-phosphoadenylyl sulfate [3'-phosphonato-5'-adenylyl sulfate(4−)]: CHEBI:58339; formula C10H11N5O13P2S, charge -4; SMILES Nc1ncnc2c1ncn2[C@@H]1O[C@H](COP(=O)([O-])OS(=O)(=O)[O-])[C@@H](OP(=O)([O-])[O-])[C@H]1O
Right side:
- indoxyl sulfate [indoxyl sulfate(1−)]: CHEBI:144643; formula C8H6NO4S, charge -1; SMILES O=S(=O)([O-])Oc1c[nH]c2ccccc12
- adenosine 3',5'-bisphosphate [adenosine 3',5'-bismonophosphate(4−)]: CHEBI:58343; formula C10H11N5O10P2, charge -4; SMILES Nc1ncnc2c1ncn2[C@@H]1O[C@H](COP(=O)([O-])[O-])[C@@H](OP(=O)([O-])[O-])[C@H]1O
- H(+) [hydron]: CHEBI:15378; formula H, charge 1; SMILES [H+]
Reaction SMILES (left to right): OC1=CNC2=CC=CC=C12.NC1=NC=NC2=C1N=CN2[C@@H]1O[C@H](COP(=O)([O-])OS(=O)(=O)[O-])[C@@H](OP(=O)([O-])[O-])[C@H]1O>>O=S(=O)([O-])OC1=CN/C2=C\C=C/C=C\12.NC1=NC=NC2=C1N=CN2[C@@H]1O[C@H](COP(=O)([O-])[O-])[C@@H](OP(=O)([O-])[O-])[C@H]1O.[H+]
Status: approved, chemically balanced.
Cross-references: MetaCyc RXN-15587

Literature: PMID:12064372
